Nuclear Receptors
Mus musculus pathway, WikiPathways WP509
This pathway was inferred from Homo sapiens pathway WP170(r21037)] with a 100% conversion rate.
Classified as: transcription factor mediated signaling pathway

Nuclear receptors are a class of proteins found within the interior of cells that are responsible for sensing the presence of steroid and thyroid hormones and certain other molecules. In response, these receptors work in concert with other proteins to regulate the expression of specific genes thereby controlling the development, homeostasis, and metabolism of the organism. Nuclear receptors have the ability to directly bind to DNA and regulate the expression of adjacent genes, hence these receptors are classified as transcription factors. The regulation of gene expression by nuclear receptors only happens when a liganda molecule which affects the receptor's behavioris present. More specifically, ligand binding to a nuclear receptor results in a conformational change in the receptor which in turn activates the receptor resulting in up-regulation of gene expression. A unique property of nuclear receptors which differentiate them from other classes of receptors is their ability to directly interact with and control the expression of genomic DNA. Consequently nuclear receptors play key roles in both embryonic development and adult homeostasis.
Source: Wikipedia


Also drawn, without a connecting line: (Nr2f2, Nr2f1, Nr2f6); (Esrra, Esrrb); (Ppard, Pparg, Ppara); (Rarb, Rarg, Rara); (Nr1h2, Nr1h3); (Nr5a2, Nr5a1); (Nr4a2, Nr4a1); (Rxrb, Rxrg, Rxra); (Esr2, Esr1); (Thrb, Thra); (Rorc, Rora, Ror1); (Vdr, Nr1i2, Nr1i3); Nr1d2; Nr0b1; Hnf4a; Nr2c2; Nr2e1; Nr3c1; Pgr; Ar

Genes and proteins (38): Rxrb, Esrra, Rarb, Nr3c1, Nr5a2, Nr2c2, Rarg, Nr4a2, Ar, Pgr, Nr2e1, Nr2f2, Vdr, Nr5a1, Thrb, Nr1d2, Thra, Rorc, Rxrg, Rora, Ppard, Nr2f1, Pparg, Ror1, Nr0b1, Nr4a1, Rxra, Esr2, Nr1h2, Nr1h3, Rara, Esr1, Nr1i2, Nr2f6, Ppara, Hnf4a, Esrrb, Nr1i3

Diagram labels: NR1 SUPERFAMILY; NR0 SUPERFAMILY; Thyroid Receptor; Retinoic Acid Receptor; Orphan Receptor; Peroxisome Proliferator Activated Receptor; Orphan Nuclear Receptor; Nuclear Receptor ROR; Oxysterols Receptor; Vitamin D3 Receptor; NR2 SUPERFAMILY; Hepatocyte Nuclear Factor; Retinoic Acid Receptor RXR; Coup Transcription Factor; Nuclear receptor TLX; NR4 SUPERFAMILY; NR5 SUPERFAMILY; NR3 SUPERFAMILY; Estrogen Receptor; Steroid Hormone Receptor; Glucocorticoid Receptor; Steroidogenic Receptor; Progesterone Receptor; Androgen Receptor
References:
- Nagy L et al. (2006) Twenty years of nuclear receptors: Conference on Nuclear Receptors: from Chromatin to Disease. EMBO Rep. PMID 16729019